Possible Homo sapiens genes, matched automatically to the figure's text: WNT10B, LINC00926, IFNG

Caption: In order to introduce H3K4me3 methylation around WNT10B promotor, LINC00926 associates with MLL1 and brings it to the promotor of WNT10B. This presence of MLL1/LINC00926 complex around WNT10B promotor upstream of TSS, introduces H3K4me3 in this region in PTSD. This results in easy access of the transcription complex and thereby increased transcription of WNT10B leading to increased WNT signaling in PTSD. Consequently, the expression of inflammatory genes like IFNG and IL17A are elevated due to increased WNT signaling, leading to inflammatory state in PTSD patients. On the contrary, in controls, WNT10B expression is not altered and therefore it is present at physiologically favorable levels, and therefore, the expression of inflammatory genes is not affected.
Paper: Long non-coding RNA LINC00926 regulates WNT10B signaling pathway thereby altering inflammatory gene expression in PTSD. Marpe Bam, et al. Transl Psychiatry. 2022;12:200. PMC9098154, F6
Pathway figure: Schematic explaining the role of LINC00926 in orchestrating the regulation of WNT10B in order to regulate IFNG expression
